Proposed mechanism of endothelial cell redox regulation by ICAM-1
ICAM-1 cytoplasmic tail regulates endothelial glutathione synthesis through a NOX4/PI3-kinase-dependent pathway. Christopher B. Pattillo, et al. Free Radic Biol Med. ;49(6):1119-1128. PMC4398031, F9
